Reaction: ATP + 5'-Dephospho-DNA <-> ADP + 5'-Phospho-DNA (SABIO-RK)

Bacteriophage T4: polynucleotide 5'-hydroxyl-kinase (EC 2.7.1.78), pseT (P06855). Source: Isolation and characterization of two mutant forms of T4 polynucleotide kinase (PMID 6288679).
  ATP + 5'-Dephospho-DNA => 5'-Phospho-DNA + ADP; rate law Michaelis-Menten; recombinant; pH 7.6, 37 °C; Vmax 0.0001467 mol s^-1 g^-1, Km(5'-Dephospho-DNA) 2.7e-06 M, concentration(5'-Dephospho-DNA) 1e-06 to 5e-05 M, concentration(ATP) 0.0005 M, concentration(unknown compound) 0.0001 mg/ml
  ATP + 5'-Dephospho-DNA => ADP + 5'-Phospho-DNA; rate law Michaelis-Menten; recombinant; pH 7.6, 37 °C; concentration(5'-Dephospho-DNA) 2e-05 M, Km(ATP) 0.000188 M, Vmax 0.0001967 mol s^-1 g^-1, concentration(ATP) 2e-05 to 0.001 M, concentration(unknown compound) 0.0001 mg/ml
  ATP + 5'-Dephospho-DNA => 5'-Phospho-DNA + ADP
  5'-Dephospho-DNA + ATP => 5'-Phospho-DNA + ADP
  ATP + 5'-Dephospho-DNA => ADP + 5'-Phospho-DNA